(5Z,8Z,11Z)-eicosatrienoate + O2 = (12S)-hydroperoxy-(5Z,8Z,10E)-eicosatrienoate
Rhea reaction RHEA:41324

Left side:
- (5Z,8Z,11Z)-eicosatrienoate [(5Z,8Z,11Z)-icosatrienoate]: CHEBI:78043; formula C20H33O2, charge -1; SMILES CCCCCCCC/C=C\C/C=C\C/C=C\CCCC(=O)[O-]
- O2 [dioxygen]: CHEBI:15379; formula O2, charge 0; SMILES O=O
Right side:
- (12S)-hydroperoxy-(5Z,8Z,10E)-eicosatrienoate [12(S)-HPE(5,8,10)TrE(1−)]: CHEBI:78046; formula C20H33O4, charge -1; SMILES CCCCCCCC[C@@H](/C=C/C=C\C/C=C\CCCC(=O)[O-])OO
Reaction SMILES (left to right): CCCCCCCC/C=C\C/C=C\C/C=C\CCCC(=O)[O-].O=O>>CCCCCCCC[C@@H](/C=C/C=C\C/C=C\CCCC(=O)[O-])OO
Status: approved, chemically balanced.

Enzymes curated in Swiss-Prot (5 proteins, 3 organisms):
- Mus musculus (Mouse): Alox12, Polyunsaturated fatty acid lipoxygenase ALOX12 (P39655; physiological direction left-to-right; experimental; PMID:11256953); Alox12e, Polyunsaturated fatty acid (12S)/(13S)-lipoxygenase, epidermal-type (P55249; physiological direction left-to-right; experimental; PMID:11256953)
- Homo sapiens (Human): ALOX12, Polyunsaturated fatty acid lipoxygenase ALOX12 (P18054; physiological direction left-to-right; by similarity)
- Rattus norvegicus (Rat): Alox12e, Polyunsaturated fatty acid (12S)/(13S)-lipoxygenase, epidermal-type (D3ZQF9; physiological direction left-to-right; by similarity); Alox12, Polyunsaturated fatty acid lipoxygenase ALOX12 (F1LQ70; physiological direction left-to-right; by similarity)

Literature: PMID:11256953
